Photoreceptor cell outer segment organization enabled by mak Drer
GO-CAM causal activity model. Organism: Danio rerio.

Activities:
1. activity of mak [mutant phenotype: PMID 38813692]
   part of: photoreceptor cell outer segment organization (occurs in eye photoreceptor cell) [PMID 38813692]; cilium assembly (occurs in eye photoreceptor cell) [PMID 38813692]

Gene products: mak